CopR regulon
Lactococcus lactis subsp. lactis Il1403, RegPrecise 3

Biological process: Copper homeostasis
Effector: Copper ion, (Cu2+)
Regulator family: CopY
Regulator locus tag: L45109
Regulog: CopR - Streptococcaceae
Regulator type: Transcription factor
Regulation mode: repressor
Size: 10 genes in 5 operons
Method: comparative genomics reconstruction; positions are relative to the first gene's start codon

Regulated operons:
Operon copB
  Site: TAGTTTACAATTGTAAACTA at -62 (score 6.1)
  copB (L70979): Copper-translocating P-type ATPase (EC 3.6.3.4)
Operon cinD
  Sites: TAGTTTACAAGTGTAAATTT at -73 (score 6.2); AAGATTACATATGTAAACAA at -46 (score 5.6)
  cinD (L174788): Copper-induced nitroreductase
Operon yahC-yahD-yaiA-yaiB
  Site: TCGTTTACAATTGTAAACAT at -45 (score 5.9)
  yahC (L200005): Hypothetical protein
  yahD (L79507): Copper-inducible alpha/beta serine hydrolase
  yaiA (L80191): Glyoxalase family protein
  yaiB (L81206): Hypothetical protein
Operon copR-copZ-copA
  Site: GTGTTTACACGTGTAAACTT at -53 (score 5.5)
  copR (L45109): Copper transport transcriptional regulator CopR, CopY family
  copZ (L45583): Copper chaperone
  copA (L45966): Copper-translocating P-type ATPase (EC 3.6.3.4)
Operon ydiD
  Site: ATGTTTACATGTGTAAATTT at -106 (score 5.8)
  ydiD (L186107): FMN-dependent NADH-azoreductase
